Cobalamin biosynthesis

Organism: multiple species (generic pathway)
Source: PANTHER Pathway P02735

Cobalamin (Vitamin B12) is an important cofactor in several metabolic methylation reactions.
Website=www.biocyc.org/Ecoli/Pathways/
Reference: Voet and Voet (textbook) Biochemistry

Steps (the source gives no order; links and order are inferred where one step's product is used by another):

Reaction 1: State transition
ATP + H2O + cobinaminde => ADP + adenosylcobinamide + PPi
Catalysed by: Cobinamide adenosyl transferase
Followed by: step 2

Reaction 2: State transition
ATP + adenosylcobinamide => adenosylcobinamide phosphate + ADP
Catalysed by: Cobinamide kinase
Followed by: step 3

Reaction 3: State transition
adenosylcobinamide phosphate + GTP => adenosylcobinamide-GDP + PPi
Catalysed by: Cobinamide-phosphate guanyltransferase
Followed by: step 6

Reaction 4: State transition
nicotinate nucleotide + DMBI => niacine + ribazol-5-phosphate
Catalysed by: Dimethylbenzimidazol phosphribosyl transferase
Followed by: step 5

Reaction 5: State transition
H2O + ribazol-5-phosphate => ribazole + PO4
Catalysed by: Ribazole-5-phosphate phosphatase
Where:
  Ribazole-5-phosphate phosphatase: family of Escherichia coli K-12 cobC; Neurospora crassa OR74A NCU09489
Followed by: step 7, step 6

Reaction 6: State transition
ribazole + adenosylcobinamide-GDP => GMP + Adenosylcobalamin
Catalysed by: Cobalamin synthase
Followed by: step 7

Reaction 7: State transition
Adenosylcobalamin + PO4 + PPi => ATP + H2O + Cob(I)alamin
Catalysed by: Cobalamin Adenosyl transferase